Ortholog: folliculin
KEGG ortholog K09594
Symbol: FLCN, BHD

Pathways
* mTOR signaling pathway (map04150)
* Renal cell carcinoma (map05211)

Diseases
* Colorectal cancer (H00020)
* Renal cell carcinoma (H00021)
* Birt-Hogg-Dube syndrome (H00818)
* Pneumothorax (H01110)

Genes in model organisms
* Homo sapiens (human): FLCN
* Mus musculus (house mouse): Flcn
* Drosophila melanogaster (fruit fly): BHD
* Caenorhabditis elegans (nematode): flcn-1
* Rattus norvegicus (rat): Flcn
* Danio rerio (zebrafish): flcn

Cross-references
* GO: 0005085

References
* Nickerson ML et al. Mutations in a novel gene lead to kidney tumors, lung wall defects, and benign tumors of the hair follicle in patients with the Birt-Hogg-Dube syndrome. Cancer Cell 2:157-64 (2002) doi:10.1016/S1535-6108(02)00104-6
